MirhakkakSchaeuble2021 - a Candida albicans genome-scale metabolic model reconstruction (BioModels MODEL2110210002): Reactions with no subsystem (part 17 of 17)
Organism: Candida albicans
3082 reactions and 770 genes.

- H2O + 2,3,5-Trichlorodienelactone <-> 2,3,5-Trichloromaleylacetate in the cytosol. 2,3,5-trichlorodienelactone lactonohydrolase, no gene assigned.
- H2O + ADP -> phosphate + AMP in the cytosol. r0788YCM606R00122, encoded by CAALFM_C406230CA.
- H2O + prostaglandin I2 <-> 6-Keto-PGF1a in the cytosol. rxn02514, no gene assigned.
- CoA + (6Z,9Z,12Z,15Z,18Z,21Z)-3-Oxotetracosahexa-6,9,12,15,18,21-enoyl-CoA -> acetyl-CoA + (4Z,7Z,10Z,13Z,16Z,19Z)-Docosahexaenoyl-CoA in the cytosol. rxn07727, encoded by POT1-2 [CAALFM_C200780WA] or FOX3 [CAALFM_C301460CA] or POT1 [CAALFM_CR00150CA].
- H2O + (4Z,7Z,10Z,13Z,16Z,19Z)-Docosahexaenoyl-CoA -> CoA + 4,7,10,13,16,19-Docosahexaenoic acid in the cytosol. rxn11715, no gene assigned.
- 1-Nitro-7-glutathionyl-8-hydroxy-7,8-dihydronaphthalene -> glutathione + 1-Nitronaphthalene-7,8-oxide in the cytosol. 1-nitro-7-glutathionyl-8-hydroxy-7,8-dihydronaphthalene glutathione-lyase (epoxide-forming), encoded by URE2 [CAALFM_C204710CA] or GTT13 [CAALFM_C303580CA] or GTT12 [CAALFM_C303600CA] or GTT11 [CAALFM_C303720WA] or GTT1 [CAALFM_C305630WA] or GST2 [CAALFM_C402990CA] or GST1 [CAALFM_C406900WA] or GST3 [CAALFM_CR06460WA].
- ATP + hygromycin-B <-> ADP + 7''-O-phosphohygromycin B in the cytosol. ATP:hygromycin-B 7''-O-phosphotransferase, no gene assigned.
- NADH + cis-3-Chloro-2-propenal -> NAD(+) + cis-3-Chloro-2-propene-1-ol in the cytosol. cis-3-Chloro-2-propene-1-ol:NAD+ oxidoreductase, encoded by ADH2 [CAALFM_C108330CA].
- NADH + benzoylsuccinyl-CoA -> NAD(+) + 2-carboxymethyl-3-hydroxyphenylpropionyl-CoA in the cytosol. (3S)-3-Hydroxyacyl-CoA:NAD+ oxidoreductase, no gene assigned.
- H2O + 8-Oxo-7,8-dihydro-2'-deoxyguanosine 5'-triphosphate <-> diphosphate + 2'-Deoxy-7,8-dihydro-8-oxo-5'-guanylate in the cytosol. 8-oxo-dGTP diphosphohydrolase, no gene assigned.
- 2 oxygen + 2 2,3,6-trihydroxypyridine -> 2 H2O2 + Blue pigment in the cytosol. rxn12015, no gene assigned.
- NADH + 2-oxo-3-hydroxy-4-phosphobutanoate -> NAD(+) + 4-Phospho-D-erythronate in the cytosol. 4-phospho-D-erythronate:NAD+ 2-oxidoreductase, no gene assigned.
- H2O + D-2,3-diketo-4-deoxy-epi-inositol <-> 5-Deoxy glucuronic acid in the cytosol. rxn12147, no gene assigned.
- 5-Deoxy glucuronic acid <-> 2-Deoxy-5-keto-D-gluconic acid in the cytosol. rxn12146, no gene assigned.
- ATP + 2-Deoxy-5-keto-D-gluconic acid <-> ADP + 2-Deoxy-5-keto-D-gluconic acid 6-phosphate in the cytosol. ATP:5-dehydro-2-deoxy-D-gluconate 6-phosphotransferase, no gene assigned.
- 11,14,15-THETA -> H2O + 11H-14,15-EETA in the cytosol. rxn04851, encoded by DIT2 [CAALFM_CR04630CA].
- NADH + 3-Oxo-OPC4-CoA -> NAD(+) + 3-Hydroxy-OPC4-CoA in the cytosol. rxn07688, no gene assigned.
- H2O + oxygen + 1-naphthaldehyde <-> H2O2 + 1-naphthoate in the cytosol. 1-naphthaldehyde:oxygen oxidoreductase, no gene assigned.
- NADH + trans-3-Chloro-2-propenal -> NAD(+) + trans-3-Chloro-2-propene-1-ol in the cytosol. trans-3-Chloro-2-propene-1-ol:NAD+ oxidoreductase, encoded by ADH2 [CAALFM_C108330CA].
- NADPH + 2 ferrileghemoglobin -> NADP(+) + 2 ferroleghemoglobin in the cytosol. NADPH:ferrileghemoglobin oxidoreductase, no gene assigned.
- ATP + UDP -> ADP + UTP in the cytosol. r0811YCM606R00156, encoded by YNK1 [CAALFM_C502890WA].
- 1-Nitro-5-hydroxy-6-glutathionyl-5,6-dihydronaphthalene -> glutathione + 1-Nitronaphthalene-5,6-oxide in the cytosol. 1-nitro-5-hydroxy-6-glutathionyl-5,6-dihydronaphthalene glutathione-lyase (epoxide-forming), encoded by URE2 [CAALFM_C204710CA] or GTT13 [CAALFM_C303580CA] or GTT12 [CAALFM_C303600CA] or GTT11 [CAALFM_C303720WA] or GTT1 [CAALFM_C305630WA] or GST2 [CAALFM_C402990CA] or GST1 [CAALFM_C406900WA] or GST3 [CAALFM_CR06460WA].
- ATP + 5'-Dephospho-DNA <-> ADP + 5'-Phospho-DNA in the cytosol. ATP:5'-dephosphopolynucleotide 5'-phosphotransferase, no gene assigned.
- 2,3-Dihydro-2-S-glutathionyl-3-hydroxy bromobenzene -> glutathione + Bromobenzene-2,3-epoxide in the cytosol. 2,3-dihydro-2-S-glutathionyl-3-hydroxy bromobenzene glutathione-lyase (epoxide-forming), encoded by URE2 [CAALFM_C204710CA] or GTT13 [CAALFM_C303580CA] or GTT12 [CAALFM_C303600CA] or GTT11 [CAALFM_C303720WA] or GTT1 [CAALFM_C305630WA] or GST2 [CAALFM_C402990CA] or GST1 [CAALFM_C406900WA] or GST3 [CAALFM_CR06460WA].
- cis,cis-3,6-Dodecadienoyl-CoA <-> trans,cis-Lauro-2,6-dienoyl-CoA in the cytosol. cis,cis-3,6-Dodecadienoyl-CoA delta3-cis-delta2-trans-isomerase, encoded by CAALFM_CR08670CA or ECI1 [CAALFM_CR08690CA].
- FADH2 + trans-2-Enoyl-OPC6-CoA -> FAD + OPC6-CoA in the cytosol. rxn07682, encoded by PXP2 [CAALFM_C301930WA] or POX1-3 [CAALFM_C301960CA] or POX1 [CAALFM_C603560WA].
- alpha-Neu5Ac <-> beta-Neu5Ac in the cytosol. N-acetyl-alpha-neuraminate 2-epimerase, no gene assigned.
- NADH + 2-Naphthaldehyde -> NAD(+) + 2-Hydroxymethylnaphthalene in the cytosol. alcohol:NAD+ oxidoreductase, encoded by ADH2 [CAALFM_C108330CA].
- H2O + D-lysine <-> NH3 + 2-keto-6-aminocaproate in the cytosol. D-lysine oxidase, encoded by DAO1 [CAALFM_C103670CA].
- H2O + 3-Methoxytyramine-betaxanthin -> 3-methoxytyramine + betalamate in the cytosol. R08831, no gene assigned.
- H2O + oxygen + 3-methoxytyramine -> H2O2 + NH3 + 3-Methoxy-4-hydroxyphenylacetaldehyde in the cytosol. 3-Methoxytyramine:oxygen oxidoreductase (deaminating) (copper-containing), no gene assigned.
- FADH2 + trans-2-Enoyl-OPC4-CoA -> FAD + OPC4-CoA in the cytosol. rxn07686, encoded by PXP2 [CAALFM_C301930WA] or POX1-3 [CAALFM_C301960CA] or POX1 [CAALFM_C603560WA].
- NH3 + 2-Aminopropanoic acid -> 2 H2O + alpha-Aminopropiononitrile in the cytosol. alpha-Aminopropiononitrile aminohydrolase, no gene assigned.
- NADH + oxygen + 4,4-dimethyl-5alpha-cholest-7-en-3beta-ol -> H2O + NAD(+) + 4beta-hydroxymethyl-4alpha-methyl-5alpha-cholest-7-en-3beta-ol in the cytosol. 4,4-dimethyl-5alpha-cholest-7-en-3beta-ol,NADH:oxygen oxidoreductase (hydroxylating), encoded by ERG25 [CAALFM_CR02370WA].
- ATP + NADH -> NADPH + ADP in the cytosol. r0771YCM606R00105, no gene assigned.
- H2O + betanin -> betalamate + cyclo-Dopa 5-O-glucoside in the cytosol. R08820, no gene assigned.
- H2O + stachyose -> D-fructose + manninotriose in the cytosol. Stachyose fructohydrolase, no gene assigned.
- 24-methylenecholesterol -> 5-dehydro episterol in the cytosol. rxn07323, no gene assigned.
- H2O + 5-dehydro-4-deoxy-D-glucarate -> D-glucarate in the cytosol. D-Glucarate hydro-lyase, no gene assigned.
- H2O + N-succinyl-L,L-2,6-diaminopimelate -> succinate + L,L-diaminopimelate in the cytosol. N-Succinyl-LL-2,6-diaminoheptanedioate amidohydrolase, no gene assigned.
- H2O + 5',5'''-diadenosine hexaphosphate <-> AMP + adenosine pentaphosphate in the cytosol. RXN10967MetaCyc, no gene assigned.
- NADPH + 11beta-Hydroxyandrost-4-ene-3,17-dione -> NADP(+) + 11beta,17beta-Dihydroxy-4-androsten-3-one in the cytosol. 11beta,17beta-dihydroxy-4-androsten-3-one:NADP+ 17-oxidoreductase, encoded by CAALFM_CR06070WA.
- H2O + glycerophosphoserine -> L-serine + sn-glycerol 3-phosphate in the cytosol. glycerophosphoserine phosphodiesterase, encoded by GDE1 [CAALFM_C504510WA].
- oxygen + TCE -> trichloroacetate in the cytosol. RXN9149MetaCyc, no gene assigned.
- NADH + 3alpha,7alpha,12alpha-trihydroxy-24-oxo-5-beta-cholestanoyl CoA -> NAD(+) + (24R,25R)-3alpha,7alpha,12alpha,24-tetrahydroxy-5beta-cholestanoyl CoA in the cytosol. 3alpha,7alpha,12alpha,24-tetrahydroxy-5beta-cholestanoyl-CoA:NAD+ oxidoreductase, encoded by IFE1 [CAALFM_C104750WA] or IFE2 [CAALFM_CR05340CA] or FOX2 [CAALFM_C300810CA] or CAALFM_C401510WA.
- CO2 + 5,6-dihydroxyindole -> L-dopachrome in the cytosol. L-Dopachrome:oxygen oxidoreductase, no gene assigned.
- (2S)-pinocembrin -> pinocembrin chalcone in the cytosol. flavanone lyase (decyclizing), no gene assigned.
- H2O + a nucleoside diphosphate <-> phosphate + a nucleoside monophosphate in the cytosol. NUCLEOSIDEDIPHOSPHATASERXNMetaCyc, no gene assigned.
- H2O + 5'-Ribonucleotide <-> phosphate + Ribonucleoside in the cytosol. 5'-ribonucleotide phosphohydrolase, encoded by PHO100 [CAALFM_C107430WA].
- H2O + trans-2-Enoyl-OPC8-CoA -> 3-Hydroxy-OPC8-CoA in the cytosol. rxn07679, no gene assigned.
- NADPH + estrone -> NADP(+) + 17beta-estradiol in the cytosol. Estradiol-17beta:NADP+ 17-oxidoreductase, encoded by CAALFM_CR06070WA.
- 1-Methoxypyrene-6,7-oxide <-> 1-Hydroxy-6-methoxypyrene in the cytosol. R09179, no gene assigned.
- H2O + 5,6-dihydrothymine <-> 3-ureido-isobutyrate in the cytosol. 5,6-Dihydrothymine amidohydrolase, no gene assigned.
- H2O + 3-ureido-isobutyrate <-> CO2 + (R)-3-amino-2-methylpropanoate + NH3 in the cytosol. RXN11210MetaCyc, no gene assigned.
- 9 H2O + 3 Lanosterol ester -> B00002 + palmitate + 1,2-Diacyl-sn-glycerol + (9Z)-Octadecenoic acid + stearate + linoleate + (9Z,12Z,15Z)-Octadecatrienoic acid in the cytosol. r678iLC915R02115, encoded by TGL99 [CAALFM_C113510CA] or CAALFM_C200740CA or CAALFM_C300400CA.
- 1-Hydroxypyrene-7,8-oxide <-> 1,8-Dihydroxypyrene in the cytosol. R09175, no gene assigned.
- 1,8-Dihydroxypyrene <-> 1,8-Pyrenequinone in the cytosol. R09176, no gene assigned.
- ATP -> diphosphate + 3',5'-cyclic AMP in the cytosol. r0147YCM606R00089, encoded by CYR1 [CAALFM_C703070CA].
- H2O + 3',5'-cyclic AMP -> AMP in the cytosol. r0033YCM606R00191, encoded by PDE1 [CAALFM_C502290WA].
- 4,21-Dehydrocorynantheine aldehyde -> 4,21-dehydrogeissoschizine in the cytosol. rxn04057, no gene assigned.
- 4,21-dehydrogeissoschizine -> Cathenamine in the cytosol. rxn04078, no gene assigned.
- H2O + ATP -> ITP + NH3 in the cytosol. r1722YCM606R00088, no gene assigned.
- H2O + 2 ATP + CO2 + NH3 -> 2 ADP + phosphate + carbamoyl phosphate in the cytosol. Carbon-dioxide:ammonia ligase, no gene assigned.
- NADH + 5-methyl-3-oxo-4-hexenoyl-CoA -> NAD(+) + 3-hydroxy-5-methylhex-4-enoyl-CoA in the cytosol. 3-hydroxy-5-methylhex-4-enoyl-CoA:NAD+ oxidoreductase, no gene assigned.
- H2O + glycylproline -> glycine + L-proline in the cytosol. RXN06988MetaCyc, no gene assigned.
- Dopamine quinone -> 2-Descarboxy-cyclo-dopa in the cytosol. R08833, no gene assigned.
- NADPH + oxygen -> NADP(+) + H2O2 in the cytosol. R323ANIGERR07172, no gene assigned.
- 2 H2O + Dextrin -> 2 alpha-D-glucose in the cytosol. 1,3(1,3,1,4)-alpha-D-glucan 3-glucanohydrolase, encoded by GCA1 [CAALFM_C110290WA] or CAALFM_C504940WA or MAL2 [CAALFM_CR10790WA].
- (Phosphate)n <-> Oligophosphate in the cytosol. polyphosphate polyphosphohydrolase, encoded by PHM5 [CAALFM_C700980WA].
- H2O + 6-phospho-beta-D-glucosyl-(1,4)-D-glucose -> D-glucose + D-glucose 6-phosphate in the cytosol. 6-Phospho-beta-D-glucosyl-(1,4)-D-gluxose glucohydrolase, no gene assigned.
- H2O + Tetrangulol -> Tetrangomycin in the cytosol. rxn04485, no gene assigned.
- CoA + 3-Oxo-OPC8-CoA -> acetyl-CoA + OPC6-CoA in the cytosol. rxn07681, encoded by POT1-2 [CAALFM_C200780WA] or FOX3 [CAALFM_C301460CA] or POT1 [CAALFM_CR00150CA].
- H2O + 5,6-Dihydro-5-fluorouracil <-> 2-Fluoro-3-ureidopropionic acid in the cytosol. 5,6-dihydro-5-fluorouracil amidohydrolase, no gene assigned.
- FADH2 + (2E,6Z,9Z,12Z,15Z,18Z,21Z)-Tetracosahepta-2,6,9,12,15,18,21-enoyl-CoA -> FAD + (6Z,9Z,12Z,15Z,18Z,21Z)-Tetracosahexaenoyl-CoA in the cytosol. rxn07724, encoded by PXP2 [CAALFM_C301930WA] or POX1-3 [CAALFM_C301960CA] or POX1 [CAALFM_C603560WA].
- 2-aminomalonate-semialdehyde -> CO2 + aminoacetaldehyde in the cytosol. rxn04645, no gene assigned.
- H2O + (S)-2,3,4,5-tetrahydropiperidine-2-carboxylate -> L-2-aminoadipate 6-semialdehyde in the cytosol. 2-Aminoadipate 6-semialdehyde, no gene assigned.
- NADPH + Ubiquinone -> NADP(+) + ubiquinol in the cytosol. R324ANIGER, no gene assigned.
- H2O + oxygen + cinnamaldehyde <-> H2O2 + trans-cinnamate in the cytosol. cinnamaldehyde:oxygen oxidoreductase, no gene assigned.
- ATP + CoA + trans-cinnamate <-> diphosphate + AMP + (E)-cinnamoyl-CoA in the cytosol. RXN2001MetaCyc, no gene assigned.
- (R)-phenyllactate + (E)-cinnamoyl-CoA <-> trans-cinnamate + (R)-phenyllactyl-CoA in the cytosol. (E)-cinnamoyl-CoA:(R)-phenyllactate CoA-transferase, no gene assigned.
- NADPH + oxygen + trans-cinnamate -> H2O + NADP(+) + 2-coumarate in the cytosol. trans-Cinnamate,NADPH:oxygen oxidoreductase (2-hydroxylating), no gene assigned.
- H2O + trans-cinnamate <-> 3-hydroxy-trans-cinnamate in the cytosol. rxn04596, no gene assigned.
- NADH + trans-cinnamate -> NAD(+) + 3-phenylpropionic acid in the cytosol. phenylpropanoate:NAD+ delta2-oxidoreductase, no gene assigned.
- H2O + XTP -> diphosphate + Xanthosine 5'-phosphate in the cytosol. XTP pyrophosphohydrolase, encoded by CAALFM_C106800WA.
- H2O + 3',5'-Cyclic nucleotide <-> Nucleoside 5'-phosphate in the cytosol. 3',5'-Cyclic-nucleotide 5'-nucleotidohydrolase, encoded by PDE1 [CAALFM_C502290WA].
- H2O + caffeine <-> 1,3,7-trimethylurate in the cytosol. RXN11548MetaCyc, no gene assigned.
- 2 H2O + oxygen + 1,3,7-trimethylurate -> CO2 + H2O2 + 3,6,8-trimethylallantoin in the cytosol. R07981, encoded by CAALFM_C200180CA.
- H2O + trans-2-Enoyl-OPC6-CoA -> 3-Hydroxy-OPC6-CoA in the cytosol. rxn07683, no gene assigned.
- ATP + [Acetyl-CoA carboxylase] <-> ADP + [Acetyl-CoA carboxylase] phosphate in the cytosol. ATP:[acetyl-CoA carboxylase] phosphotransferase, no gene assigned.
- 16-epivellosimine <-> vellosimine in the cytosol. rxn04059, no gene assigned.
- ATP + CoA + 3-oxocholest-4-en-26-oate <-> diphosphate + AMP + 3-oxocholest-4-en-26-oyl-CoA in the cytosol. RXN12702MetaCyc, no gene assigned.
- H2O + (9Z,12Z)-Octadecadienoyl-CoA -> CoA + linoleate in the cytosol. Linoleoyl-CoA hydrolase, no gene assigned.
- ATP + D-Tagatose <-> ADP + D-tagatofuranose 6-phosphate in the cytosol. ATP:D-tagatose 6-phosphotransferase, no gene assigned.
- ATP + D-tagatofuranose 6-phosphate -> ADP + D-tagatofuranose 1,6-bisphosphate in the cytosol. ATP:D-tagatose-6-phosphate 1-phosphotransferase, encoded by PFK2 [CAALFM_C701800CA] and PFK1 [CAALFM_C504810WA].
- NADPH + oxygen + cyclopentanone -> H2O + NADP(+) + 5-valerolactone in the cytosol. cyclopentanone,NADPH:oxygen oxidoreductase (5-hydroxylating, lactonizing), no gene assigned.
- H2O + 3',5'-cyclic IMP -> IMP in the cytosol. r0035YCM606, no gene assigned.
- (E)-Phenylacetaldehyde oxime <-> (Z)-phenylacetaldehyde oxime in the cytosol. R10041KEGGR10041, no gene assigned.
- H2O + chenodeoxycholoyl-CoA -> CoA + chenodeoxycholate in the cytosol. chenodeoxycholoyl-CoA hydrolase, no gene assigned.
- NADH + 1-hydroxy-2-methyl-2-(E)-butenyl 4-diphosphate -> H2O + NAD(+) + isopentenyl diphosphate in the cytosol. 1-hydroxy-2-methyl-2-(E)-butenyl 4-diphosphate reductase (ipdp), no gene assigned.
- NADH + 3-oxoadipyl-CoA -> NAD(+) + 3-hydroxyadipyl-CoA in the cytosol. (S)-3-hydroxyacyl-CoA:NAD+ oxidoreductase, no gene assigned.
- C-132-carboxypyropheophorbide a <-> CO2 + pyropheophorbide a in the cytosol. R08976, no gene assigned.
- NADPH + oxygen + estrone -> H2O + NADP(+) + 2-Hydroxyestrone in the cytosol. rxn01695, encoded by DIT2 [CAALFM_CR04630CA].
- Protein asparagine + dolichyl diphosphooligosaccharide <-> Dolichyl diphosphate + Glycoprotein with the oligosaccharide chain attached by N-glycosyl linkage to protein L-asparagine in the cytosol. dolichyl-diphosphooligosaccharide:protein-L-asparagine oligopolysaccharidotransferase, encoded by STT3 [CAALFM_C201670CA].
- H2O + Dolichyl diphosphate -> phosphate + Dolichyl phosphate in the cytosol. Dolichyl-diphosphate phosphohydrolase, encoded by CWH8 [CAALFM_C102250WA].
- NADPH + oxygen + 2,3-Dihydroflavone -> H2O + NADP(+) + 3'-Hydroxyflavanone in the cytosol. flavanone,NADPH:oxygen oxidoreductase, no gene assigned.
- NADPH + oxygen + 3'-Hydroxyflavanone -> H2O + NADP(+) + 3',5'-Dihydroxyflavanone in the cytosol. 3',5'-dihydroxyflavanone,NADPH:oxygen oxidoreductase, no gene assigned.
- H2O + FAD -> AMP + FMN in the cytosol. r840iLC915R00160, encoded by HAM1 [CAALFM_C503860WA].
- H2O + cytidine 2',3'-cyclic monophosphate <-> cytidine 2'-monophosphate in the cytosol. RXN12059MetaCyc, encoded by CAALFM_CR06690CA.
- H2O + cytidine 2'-monophosphate -> phosphate + cytidine in the cytosol. RXN14511MetaCyc, encoded by CAALFM_C101400CA or ISN1 [CAALFM_C101650WA] or SAC1 [CAALFM_C109990WA] or CAALFM_C303860WA or CAALFM_C400880WA or CAALFM_C504360CA or CAALFM_C603040CA.
- H2O + cytidine -> uridine + NH3 in the cytosol. r0314YCM606R01878, encoded by CAALFM_C406860CA.
- GTP + cytidine -> GDP + CMP in the cytosol. r0315YCM606R00517, encoded by URK1 [CAALFM_C304220CA].
- ATP + cytidine -> ADP + CMP in the cytosol. r577iLC915R00513, encoded by URK1 [CAALFM_C304220CA].
- NADH + 5-Phenyl-1,3-oxazinane-2,4-dione -> NAD(+) + 4-Hydroxy-5-phenyltetrahydro-1,3-oxazin-2-one in the cytosol. 4-hydroxy-5-phenyltetrahydro-1,3-oxazin-2-one:NAD+ oxidoreductase, encoded by ADH2 [CAALFM_C108330CA].
- ATP + CoA + a 2,3,4-saturated fatty acid <-> diphosphate + AMP + a 2,3,4-saturated fatty acyl CoA in the cytosol. ACYLCOASYNRXNMetaCyc, no gene assigned.
- H2O + (1E,2Z)-3-hydroxy-5,9,17-trioxo-4,5:9,10-disecoandrosta-1(10),2-dien-4-oate <-> 3-[(3aS,4S,7aS)-7a-Methyl-1,5-dioxo-octahydro-1H-inden-4-yl]propanoate + (2Z,4Z)-2-Hydroxyhexa-2,4-dienoate in the cytosol. 4,5-9,10-diseco-3-hydroxy-5,9,17-trioxoandrosta-1(10),2-diene-4-oate hydrolase, no gene assigned.
- ATP + CoA + 3-[(3aS,4S,7aS)-7a-Methyl-1,5-dioxo-octahydro-1H-inden-4-yl]propanoate <-> diphosphate + AMP + 3-[(3aS,4S,7aS)-7a-methyl-1,5-dioxo-octahydro-1H-inden-4-yl]propanoyl-CoA in the cytosol. RXN12746MetaCyc, no gene assigned.
- L-Glutaminyl-peptide <-> NH3 + 5-Oxoprolyl-peptide in the cytosol. L-Glutaminyl-peptide gamma-gluramyltransferase (cyclizing), no gene assigned.
- H2O + CMP -> phosphate + cytidine in the cytosol. r0076YCM606R00511, encoded by PHO100 [CAALFM_C107430WA].
- H2O + 5',5'''-diadenosine triphosphate <-> ADP + AMP in the cytosol. P1,P3-bis(5'-adenosyl)-triphosphate adenylohydrolase, encoded by HNT2 [CAALFM_C306340WA].
- H2O + 5-Phenyl-1,3-oxazinane-2,4-dione -> 3-Carbamoyl-2-phenylpropionic acid in the cytosol. rxn12037, no gene assigned.
- ATP + H2Dtpp-mP <-> diphosphate + Adenylated molybdopterin in the cytosol. ATP:molybdopterin adenylyltransferase, no gene assigned.
- molybdate + Adenylated molybdopterin <-> H2O + AMP + Molybdenum cofactor in the cytosol. adenylyl-molybdopterin:molybdate molybdate transferase (AMP-forming), no gene assigned.
- L-arabinose <-> beta-L-arabinopyranose in the cytosol. R5ANIGER, encoded by GAL10 [CAALFM_C102150WA].
- NADH + L-1-pyrroline-3-hydroxy-5-carboxylate -> NAD(+) + trans-4-hydroxy-L-proline in the cytosol. r707ANIDULANSR03291, encoded by PRO3 [CAALFM_C400240CA].
- H2O + 2-deoxy-D-glucose 6-phosphate <-> phosphate + 2-deoxy-D-glucose in the cytosol. 2-Deoxy-D-glucose 6-phosphate phosphohydrolase, no gene assigned.
- H2O + AMP -> IMP + NH3 in the cytosol. r0143YCM606R00181, encoded by CAALFM_C203360WA.
- NADH + 3-(indol-3-yl)pyruvate + NH3 -> H2O + NAD(+) + L-tryptophan in the cytosol. L-Tryptophan:NAD+ oxidoreductase (deaminating), no gene assigned.
- cis-1,2-Dihydroxy-1,2-dihydro-8-carboxynaphthalene <-> 1,2-Dihydroxy-8-carboxynaphthalene in the cytosol. rxn04729, encoded by SOU2 [CAALFM_C406380WA].
- oxygen + 1,2-Dihydroxy-8-carboxynaphthalene <-> 2-Carboxy-2-hydroxy-8-carboxychromene in the cytosol. rxn04730, no gene assigned.
- 2-Carboxy-2-hydroxy-8-carboxychromene <-> 2-Hydroxy-3-carboxybenzalpyruvate in the cytosol. rxn04731, no gene assigned.
- ATP + CoA + arachidonate -> diphosphate + AMP + arachidonyl-CoA in the cytosol. Arachidonate:CoA ligase (AMP-forming), no gene assigned.
- H2O + arachidonyl-CoA -> CoA + arachidonate in the cytosol. rxn11718, no gene assigned.
- NADPH + oxygen + arachidonate -> H2O + NADP(+) + (5Z,11Z,14Z)-8,9-Epoxyeicosa-5,11,14-trienoic acid in the cytosol. rxn04857, encoded by (COQ6 [CAALFM_C103550CA] and CAALFM_C501290CA) or (DIT2 [CAALFM_CR04630CA] and DIT1 [CAALFM_CR04640WA]).
- NADPH + oxygen + arachidonate -> H2O + NADP(+) + 16(R)-HETE in the cytosol. rxn04860, encoded by DIT2 [CAALFM_CR04630CA].
- NADPH + oxygen + arachidonate -> H2O + NADP(+) + 14,15-EET in the cytosol. rxn04854, encoded by (COQ6 [CAALFM_C103550CA] and CAALFM_C501290CA) or (DIT2 [CAALFM_CR04630CA] and DIT1 [CAALFM_CR04640WA]).
- NADPH + oxygen + arachidonate -> H2O + NADP(+) + 19(S)-HETE in the cytosol. rxn04852, encoded by (COQ6 [CAALFM_C103550CA] and CAALFM_C501290CA) or (DIT2 [CAALFM_CR04630CA] and DIT1 [CAALFM_CR04640WA]).
- NADPH + oxygen + arachidonate -> H2O + NADP(+) + 5,6-EET in the cytosol. rxn04858, encoded by (COQ6 [CAALFM_C103550CA] and CAALFM_C501290CA) or (DIT2 [CAALFM_CR04630CA] and DIT1 [CAALFM_CR04640WA]).
- NADPH + oxygen + arachidonate -> H2O + NADP(+) + 11,12-EET in the cytosol. rxn04856, encoded by (COQ6 [CAALFM_C103550CA] and CAALFM_C501290CA) or (DIT2 [CAALFM_CR04630CA] and DIT1 [CAALFM_CR04640WA]).
- 3-Hexaprenyl-4-hydroxy-5-methoxybenzoate -> CO2 + 2-hexaprenyl-6-methoxyphenol in the cytosol. r0044YCM606R06866, no gene assigned.
- oxygen + 2-hexaprenyl-6-methoxyphenol -> H2O + 2-hexaprenyl-6-methoxy-1,4-benzoquinone in the cytosol. r0022YCM606R04982, encoded by COQ6 [CAALFM_C103550CA] and CAALFM_C501290CA.
- 2,3-Dihydroxy-3-methylpentanoate -> H2O + (S)-3-methyl-2-oxopentanoate in the cytosol. DIHYDROXYMETVALDEHYDRATRXNMetaCyc, encoded by ILV3 [CAALFM_C505410CA].
- ATP + [Protein]-L-tyrosine -> ADP + [Protein]-L-tyrosine phosphate in the cytosol. ATP:[protein]-L-tyrosine O-phosphotransferase, encoded by RAD53 [CAALFM_C303810WA] or HST7 [CAALFM_CR03900WA].
- H2O + [Protein]-L-tyrosine phosphate <-> phosphate + [Protein]-L-tyrosine in the cytosol. Protein-tyrosine-phosphate phosphohydrolase, encoded by CDC14 [CAALFM_C600670WA] or OCA1 [CAALFM_C210190CA] or CPP1 [CAALFM_C110000CA].
- FADH2 + trans-oct-2-enoyl-CoA -> FAD + octanoyl-CoA in the cytosol. Octanoyl-CoA:oxygen 2-oxidoreductase, encoded by PXP2 [CAALFM_C301930WA] or POX1-3 [CAALFM_C301960CA] or POX1 [CAALFM_C603560WA] or CAALFM_CR08920WA.
- oxygen + octanoyl-CoA -> H2O2 + trans-oct-2-enoyl-CoA in the cytosol. ry100YCM606, encoded by PXP2 [CAALFM_C301930WA] or POX1-3 [CAALFM_C301960CA] or POX1 [CAALFM_C603560WA].
- H2O + trans-oct-2-enoyl-CoA -> 3-hydroxyoctanoyl-CoA in the cytosol. (S)-Hydroxyoctanoyl-CoA hydro-lyase, no gene assigned.
- H2O + trans-oct-2-enoyl-CoA -> (r)-3-hydroxyoctanoyl-coa in the cytosol. ry118YCM606, no gene assigned.
- NADPH + trans-oct-2-enoyl-CoA -> NADP(+) + octanoyl-CoA in the cytosol. trans-Oct-2-enoyl-CoA reductase, encoded by MRF1 [CAALFM_C111700CA] or ETR1 [CAALFM_C300200CA].
- oxygen + 4-methylcatechol <-> cis,cis-2-hydroxy-6-oxohepta-2,4-dienoate in the cytosol. RXN8041MetaCyc, no gene assigned.
- H2O + cis,cis-2-hydroxy-6-oxohepta-2,4-dienoate -> acetate + 2-oxopent-4-enoate in the cytosol. 2-hydroxy-6-oxohepta-2,4-dienoate hydrolase, no gene assigned.
- 2-methyl-6-phytyl-1,4-benzoquinol <-> delta-tocopherol in the cytosol. delta-tocopherol lyase (decyclizing), no gene assigned.
- ATP + sphingosine -> ADP + sphingosine-1-phosphate in the cytosol. r588iLC915R01926, encoded by LCB4 [CAALFM_C112080WA].
- H2O + sphingosine-1-phosphate -> phosphate + sphingosine in the cytosol. 3-sn-phosphatidate phosphohydrolase, encoded by DPP1 [CAALFM_C111470CA] or DPP2 [CAALFM_C111640CA] or SMP2 [CAALFM_C201550WA] or DPP3 [CAALFM_C702500CA] or CAALFM_C101400CA or ISN1 [CAALFM_C101650WA] or SAC1 [CAALFM_C109990WA] or CAALFM_C303860WA or CAALFM_C400880WA or CAALFM_C504360CA or CAALFM_C603040CA.
- sphingosine + FADH2 -> FAD + sphinganine in the cytosol. rxn02135, no gene assigned.
- 3-Hydroxyglutaryl-[acp] methyl ester <-> H2O + Enoylglutaryl-[acp] methyl ester in the cytosol. 3-hydroxyglutaryl-[acp]-methyl-ester hydro-lyase, encoded by FAS1 [CAALFM_C500190CA].
- NADH + 3-mercaptopyruvate -> NAD(+) + 3-Mercaptolactate in the cytosol. 3-Mercaptolactate:NAD+ oxidoreductase, no gene assigned.
- oxygen + 2,3,5-trihydroxytoluene <-> 2,4,6-trioxoheptanoate in the cytosol. 2,3,5-trihydroxytoluene-1,2-oxygenase, no gene assigned.
- H2O + anhydrorhodovibrin <-> rhodovibrin in the cytosol. lycopene hydro-lyase (1-hydroxy-1,2-dihydrolycopene-forming), no gene assigned.
- rhodovibrin <-> hydroxyspirilloxanthin in the cytosol. 1-hydroxy-1,2-dihydrolycopene:acceptor oxidoreductase, no gene assigned.
- [(2R)-3,3,4-trimethyl-6-oxo-3,6-dihydro-1H-pyran-2-yl]acetyl-CoA <-> delta2,5-3,4,4-trimethylpimelyl-CoA in the cytosol. R547RXNMetaCyc, no gene assigned.
- oxygen + 4-methylcatechol <-> 2-hydroxy-5-methyl-6-oxohexa-2,4-dienoate in the cytosol. 4-Methylcatechol:oxygen 2,3-oxidoreductase(decyclizing), no gene assigned.
- H2O + 5-amino-6-(5-phospho-D-ribitylamino)uracil -> phosphate + 5-amino-6-(D-ribitylamino)uracil in the cytosol. r2030YCM606R07280, no gene assigned.
- 2,3-dimethyl-6-phytyl-1,4-benzoquinol <-> gamma-tocopherol in the cytosol. gamma-tocopherol lyase (decyclizing), no gene assigned.
- 3-isopropylmalate <-> H2O + 2-isopropylmaleate in the cytosol. r0060YCM606R04001, encoded by LEU1 [CAALFM_CR00360CA].
- 3-Hydroxypimeloyl-[acp] methyl ester <-> H2O + Enoylpimeloyl-[acp] methyl ester in the cytosol. 3-hydroxypimeloyl-[acp]-methyl-ester hydro-lyase, encoded by FAS1 [CAALFM_C500190CA].
- Aldophosphamide <-> acrolein + Phosphamide mustard in the cytosol. rxn11807, no gene assigned.
- Aldoifosfamide <-> acrolein + Isophosphamide mustard in the cytosol. rxn11817, no gene assigned.
- UDP-L-rhamnose + Hesperetin 7-O-glucoside <-> UDP + neohesperidin in the cytosol. UDP-L-rhamnose:hesperetin-7-O-glucoside 2''-O-alpha-L-rhamnosyltransferase, no gene assigned.
- oxygen + homogentisate <-> 4-maleylacetoacetate in the cytosol. r921AORYZAER02519, no gene assigned.
- 4-maleylacetoacetate <-> 4-Fumarylacetoacetate in the cytosol. r923AORYZAER03181, no gene assigned.
- homogentisate + phytyl diphosphate <-> CO2 + diphosphate + 2-methyl-6-phytyl-1,4-benzoquinol in the cytosol. phytyl-diphosphate:homogentisate phytyltransferase (decarboxylating), no gene assigned.
- H2O + (4R,7R)-4-isopropenyl-7-methyloxepan-2-one <-> (3R,6R)-6-hydroxy-3-isopropenylheptanoate in the cytosol. (4R,7R)-4-isopropenyl-7-methyloxepan-2-one hydrolase, no gene assigned.
- benzyl alcohol + 6-hydroxy-2-cyclohexen-one-carboxylate -> H2O + benzyl-6-hydroxy-2-cyclohexene-on-oyl in the cytosol. RXN12253MetaCyc, no gene assigned.
- H2O + (4S,7R)-4-isopropenyl-7-methyloxepan-2-one <-> (3S)-6-Hydroxy-3-isopropenyl-heptanoate in the cytosol. 4-isopropenyl-7-methyloxepan-2-one lactonohydrolase, no gene assigned.
- H2O + (4S,7R)-4-isopropenyl-7-methyloxepan-2-one <-> (3S,6R)-6-hydroxy-3-isopropenyl-heptanoate in the cytosol. (4S,7R)-4-isopropenyl-7-methyloxepan-2-one hydrolase, no gene assigned.
- 3-Hydroxyoctadecanoyl-[acp] <-> H2O + (2E)-Octadecenoyl-[acp] in the cytosol. r1239AORYZAER07764, encoded by CAALFM_CR04240CA or ACO2 [CAALFM_CR05790CA].
- NADPH + oxygen + dehydroepiandrosterone -> H2O + NADP(+) + 16alpha-Hydroxydehydroepiandrosterone in the cytosol. rxn02448, encoded by (COQ6 [CAALFM_C103550CA] and CAALFM_C501290CA) or (DIT2 [CAALFM_CR04630CA] and DIT1 [CAALFM_CR04640WA]).
- 4-Hydroxycyclophosphamide <-> Aldophosphamide in the cytosol. rxn11806, no gene assigned.
- H2O + (4R,7R)-4-isopropenyl-7-methyloxepan-2-one <-> (3R)-6-Hydroxy-3-isopropenyl-heptanoate in the cytosol. monoterpene epsilon-lactone hydrolase, no gene assigned.
- H2O + trans-feruloyl-CoA <-> 5-hydroxy-feruloyl-CoA in the cytosol. rxn04438, no gene assigned.
- H2O + (4S)-Limonene-1,2-epoxide <-> (1R,2R,4S)-limonene-1,2-diol in the cytosol. limonene-1,2-epoxide hydrolase, no gene assigned.
- 4-Hydroxyifosfamide <-> Aldoifosfamide in the cytosol. rxn11816, no gene assigned.
- (2R,3R)-2,3-dihydroxy-3-methylpentanoate -> H2O + (S)-3-methyl-2-oxopentanoate in the cytosol. r0353YCM606R05070, encoded by ILV3 [CAALFM_C505410CA].
- NADPH + oxygen + sphinganine (C18) -> H2O + NADP(+) + phytosphingosine in the cytosol. R933ANIGER, no gene assigned.
- NADPH + oxygen + 4alpha-methylzymosterol -> H2O + NADP(+) + zymosterol intermediate 1a in the cytosol. r0238YCM606, no gene assigned.
- NADPH + oxygen + zymosterol intermediate 1a -> 2 H2O + NADP(+) + zymosterol intermediate 1b in the cytosol. r0239YCM606, no gene assigned.
- NADPH + oxygen + zymosterol intermediate 1b -> H2O + NADP(+) + zymosterol intermediate 1c in the cytosol. r0240YCM606, no gene assigned.